Clock: innate immunity interactions
Curated in InnateDB. Organism: Mus musculus.

Ms4a2 interacts with Clock (physical association; Ms4a2 dna). chromatin immunoprecipitation assay, mast cell, bone marrow, PMID 24060274
Per2 interacts with Clock (physical association; Per2 dna). chromatin immunoprecipitation assay, mast cell, bone marrow, PMID 24060274